SynGO synapse annotation of Rpl31
Organism: Mus musculus
Type: Gene Ontology causal activity model
Rationale: 14/5/2018 Pim rule: NAS_CPLX_1 rationale: Polyribosomes are present in dendritic spines (PMID:12165474, electron microscopy). RL31 is a generally accepted constituent of the ribosome. No functions of RL31 are known independent from the ribosomal complex. Inference to term 'ribosome (GO:0005840)' part_of 'postsynapse (GO:0098794)' is trivial. C_ref CC: PMID:12165474 (dendritic spine head) P_inf CC: SynGO ID #633 P_inf CC additional: - Biesemann et al.(2014), PMID:24413018, TableS1, prep:synapse - Bayes et al.(2012), PMID:23071613, TableS1, prep:psd - Distler et al.(2014), PMID:25211037, Table S1, prep:synapse Complex membership: RL31 protein is a fixed member of the 60S ribosomal subunit complex. - Shown in crystal structure (PMID:28138070, see Fig.1, name: el31) - GO annotations to 'structural constituent of ribosome' (ISO and IEA). Experimental description: Briefly adult mouse brains (2-16 months, 20 animals, 10 g wet weight) were homogenized ... p. 915

Annotated activities:
1. activity of Rpl31 [PMID 16452087]
   occurs in: ribosome (part of postsynapse) [PMID 16452087]

Gene products: Rpl31